Stat1: innate immunity interactions
Curated in InnateDB. Organism: Mus musculus.

- Atf7 interacts with Stat1 (physical association). chromatin immunoprecipitation assay, macrophage, peritoneal macrophage, PMID 26322480
- Btrc interacts with Stat1 (physical association). coimmunoprecipitation, embryonic fibroblast cell line, PMID 18378670; affinity chromatography technology, PMID 18378670
- CD40 interacts with Stat1 (physical association). electrophoretic mobility supershift assay, macrophage, ascites, PMID 10823830; unspecified method, PMID 11086058; unspecified method, PMID 12754213; electrophoretic mobility supershift assay, microglial cell, cerebral cortex, PMID 12754213
- CD40 interacts with Stat1 (physical association; CD40 dna). electrophoretic mobility supershift assay, macrophage, ascites, PMID 10823830; unspecified method, PMID 11086058; unspecified method, PMID 12754213; electrophoretic mobility supershift assay, microglial cell, cerebral cortex, PMID 12754213
- Cbx3 interacts with Stat1 (physical association). chromatin immunoprecipitation assay, macrophage, peritoneal macrophage, PMID 26322480
- Ciita interacts with Stat1 (physical association; Ciita dna). unspecified method, PMID 11160280; chromatin immunoprecipitation assays, macrophage, ascites, PMID 18601229
- Ciita physically interacts with Stat1 (physical interaction; Ciita dna). electrophoretic mobility supershift assay, macrophage, microglial cell, PMID 11160280
- Complex of 3 interactors (physical association; Mx2 dna). chromatin immunoprecipitation assay, macrophage, femur, PMID 26882544
- Complex of 3 interactors (physical association; Socs3 dna). electrophoretic mobility supershift assay, macrophage, ascites, PMID 14742442
- Complex of 3 interactors (physical association; Socs3 dna). electrophoretic mobility supershift assay, macrophage, ascites, PMID 14742442; unspecified method, PMID 14742442; unspecified method, PMID 10359822
- Complex of 3 interactors (physical interaction; Socs3 dna). electrophoretic mobility supershift assay, pituitary gland tumor cell line, PMID 10359822
- Complex of 4 interactors (physical association). chromatin immunoprecipitation assay, fibroblast, embryonic fibroblast cell line, PMID 24413774
- Complex of 4 interactors (physical association; Cxcl10 dna). electrophoretic mobility supershift assay, peritoneal macrophage, PMID 11310846; chromatin immunoprecipitation assay, fibroblast, embryonic fibroblast cell line, PMID 24413774
- Complex of 4 interactors (physical association; Ifit1 dna). chromatin immunoprecipitation assay, fibroblast, embryonic fibroblast cell line, PMID 24413774
- Complex of 4 interactors (physical association; Igtp dna). chromatin immunoprecipitation assay, fibroblast, embryonic fibroblast cell line, PMID 24413774
- Complex of 4 interactors (physical association; Irf1 dna). chromatin immunoprecipitation assay, fibroblast, embryonic fibroblast cell line, PMID 24413774
- Complex of 4 interactors (physical association; Irf9 dna, Adar dna). electrophoretic mobility supershift assay, embryonic fibroblast cell line, PMID 17332413
- Complex of 4 interactors (physical association; Irf9 dna, Cxcl10 dna). electrophoretic mobility supershift assay, peritoneal macrophage, PMID 11310846; chromatin immunoprecipitation assay, fibroblast, embryonic fibroblast cell line, PMID 24413774
- Complex of 4 interactors (physical association; Socs1 dna). chromatin immunoprecipitation assay, fibroblast, embryonic fibroblast cell line, PMID 24413774
- EIF2AK2 physically interacts with Stat1 (physical interaction; EIF2AK2 dna). affinity chromatography technology, embryonic fibroblast cell line, PMID 12954221
- EP300 interacts with Stat1 (physical association). anti tag coimmunoprecipitation, embryonic kidney cell line, PMID 10464260
- Elp2 physically interacts with Stat1 (physical interaction). gst pull down, myeloblast, myelocytic leukemia cell line, PMID 10954736
- FCGR1A physically interacts with Stat1 (physical interaction; FCGR1A dna). electrophoretic mobility supershift assay, fibroblast, PMID 8756652
- Fgl2 interacts with Stat1 (physical association; Fgl2 dna). electrophoretic mobility supershift assay, macrophage, ascites, PMID 16709865; chromatin immunoprecipitation assays, macrophage, ascites, PMID 16709865; chromatin immunoprecipitation assay, fibroblast, embryonic fibroblast cell line, PMID 24413774
- Gbp5 interacts with Stat1 (physical association; Gbp5 dna). chromatin immunoprecipitation assay, fibroblast, embryonic fibroblast cell line, PMID 24413774
- ICAM1 physically interacts with Stat1 (physical interaction; ICAM1 dna). electrophoretic mobility supershift assay, pro-B cell, peripheral blood, PMID 7592760
- IRF1 interacts with Stat1 (physical association). unspecified method, PMID 9373245; unspecified method, PMID 9551929; unspecified method, PMID 7678055; electrophoretic mobility supershift assay, macrophage, ascites, PMID 10975815; electrophoretic mobility supershift assay, microglial cell, cerebral cortex, PMID 12754213
- IRF1 interacts with Stat1 (physical association; IRF1 dna). unspecified method, PMID 9373245; unspecified method, PMID 9551929; unspecified method, PMID 7678055; electrophoretic mobility supershift assay, macrophage, ascites, PMID 10975815; electrophoretic mobility supershift assay, microglial cell, cerebral cortex, PMID 12754213
- Ifngr1 interacts with Stat1 (physical association). anti bait coimmunoprecipitation, macrophage, bone marrow, PMID 27570112
- Isg15 interacts with Stat1 (physical association; Isg15 dna). chromatin immunoprecipitation assays, pro-B cell, peripheral blood, PMID 18287094; chromatin immunoprecipitation assays, embryonic fibroblast cell line, PMID 15644321
- KIT physically interacts with Stat1 (physical interaction). coimmunoprecipitation, fibroblast, PMID 10358045
- Mapk1 interacts with Stat1 (physical association). coimmunoprecipitation, embryonic fibroblast cell line, PMID 18378670; affinity chromatography technology, PMID 18378670
- Rnf19b interacts with Stat1 (physical association). anti bait coimmunoprecipitation, macrophage, ascites, PMID 27570112
- Shh interacts with Stat1 (physical association; Shh dna). chromatin immunoprecipitation assays, primary neuron, PMID 19800966
- Stat1 interacts with Adar (physical association; Adar dna). chromatin immunoprecipitation assays, embryonic fibroblast cell line, PMID 17332413; chromatin immunoprecipitation assay, fibroblast, embryonic fibroblast cell line, PMID 26335850
- Stat1 interacts with Akt1 (physical association). anti bait coimmunoprecipitation, dendritic cell, bone marrow, PMID 17660512
- Stat1 interacts with Cd40 (physical association). chromatin immunoprecipitation assays, dendritic cell, bone marrow, PMID 17660512
- Stat1 interacts with Cxcl10 (physical association; Cxcl10 dna). unspecified method, PMID 8454640; electrophoretic mobility supershift assay, microglial cell, cerebral cortex, PMID 12754213; chromatin immunoprecipitation assay, fibroblast, embryonic fibroblast cell line, PMID 24413774
- Stat1 interacts with Cxcl9 (physical association; Cxcl9 dna). unspecified method, PMID 12403783; chromatin immunoprecipitation assay, microglial cell, brain, PMID 20585034; chromatin immunoprecipitation assay, fibroblast, embryonic fibroblast cell line, PMID 24413774
- Stat1 interacts with ENTPD1 (physical association; ENTPD1 dna). chromatin immunoprecipitation assay, dendritic cell, spleen, PMID 23995234
- Stat1 interacts with Egr1 (physical association; Egr1 dna). chromatin immunoprecipitation assay, fibroblast, embryonic fibroblast cell line, PMID 24413774
- Stat1 interacts with Fas (physical association; Fas dna). chromatin immunoprecipitation assays, dendritic cell, sarcoma cell, PMID 17878376
- Stat1 interacts with Hamp (transcriptional regulation; Hamp dna). electrophoretic mobility supershift assay, macrophage, ascites, PMID 19652026
- Stat1 interacts with Ifnar2 (physical association). coimmunoprecipitation, PMID 18083102
- Stat1 interacts with Igtp (physical association; Igtp dna). chromatin immunoprecipitation assay, fibroblast, embryonic fibroblast cell line, PMID 24413774
- Stat1 interacts with Il17a (physical association; Il17a dna). chromatin immunoprecipitation assay, T cell, spleen, PMID 24408967
- Stat1 interacts with Irf1 (physical association). electrophoretic mobility supershift assay, fibroblast cell line, PMID 10666420; unspecified method, PMID 11342426; electrophoretic mobility shift assay, fibroblast, embryonic fibroblast cell line, PMID 11342426; chromatin immunoprecipitation assays, dendritic cell, bone marrow, PMID 19075017; electrophoretic mobility supershift assay, macrophage, ascites, PMID 19556165; chromatin immunoprecipitation assay, fibroblast, embryonic fibroblast cell line, PMID 24413774
- Stat1 interacts with Irf1 (physical association; Irf1 dna). electrophoretic mobility supershift assay, fibroblast cell line, PMID 10666420; unspecified method, PMID 11342426; electrophoretic mobility shift assay, fibroblast, embryonic fibroblast cell line, PMID 11342426; chromatin immunoprecipitation assays, dendritic cell, bone marrow, PMID 19075017; electrophoretic mobility supershift assay, macrophage, ascites, PMID 19556165; chromatin immunoprecipitation assay, fibroblast, embryonic fibroblast cell line, PMID 24413774
- Stat1 interacts with Irf7 (physical association; Irf7 dna). chromatin immunoprecipitation assays, embryonic fibroblast cell line, PMID 17332413
- Stat1 interacts with Mir147 (physical association; Mir147 dna). chromatin immunoprecipitation assays, macrophage, ascites, PMID 19721002
- Stat1 interacts with Mx2 (physical association; Mx2 dna). chromatin immunoprecipitation assay, macrophage, femur, PMID 26882544
- Stat1 interacts with Myc (physical association; Myc dna). chromatin immunoprecipitation assay, fibroblast, embryonic fibroblast cell line, PMID 24413774
- Stat1 interacts with Myd88 (physical association; Myd88 dna). electrophoretic mobility supershift assay, myeloblast, myelocytic leukemia cell line, PMID 7567467
- Stat1 interacts with Nos2 (physical association; Nos2 dna). electrophoretic mobility shift assay, macrophage, ascites, PMID 12902503; unspecified method, PMID 8649986; unspecified method, PMID 8995425; electrophoretic mobility supershift assay, macrophage, ascites, PMID 10882409
- Stat1 interacts with Scgb3a1 (physical association; Scgb3a1 dna). unspecified method, PMID 16237061; electrophoretic mobility supershift assay, macrophage, ascites, PMID 19135978
- Stat1 interacts with Setdb2 (physical association). chromatin immunoprecipitation assay, macrophage, bone marrow-derived macrophage, PMID 26709698
- Stat1 interacts with Socs1 (physical association; Socs1 dna). chromatin immunoprecipitation assay, fibroblast, embryonic fibroblast cell line, PMID 24413774
- Stat1 interacts with Tap1 (physical association; Tap1 dna). electrophoretic mobility supershift assay, macrophage, bone marrow, PMID 14735146; unspecified method, PMID 15240699; electrophoretic mobility shift assay, macrophage, bone marrow, PMID 14735146
- Stat1 interacts with Tlr9 (physical association; Tlr9 dna). electrophoretic mobility supershift assay, macrophage, ascites, PMID 16301648
- Stat1 physically interacts with GTF2I (physical interaction). gst pull down, fibroblast, kidney, PMID 9584171
- Stat1 physically interacts with Socs3 (physical interaction; Socs3 dna). electrophoretic mobility supershift assay, macrophage, ascites, PMID 14742442
- Stat1 physically interacts with Stat1 (physical interaction). two hybrid, PMID 14704793
- Stat1 physically interacts with Trp53 (physical interaction). coimmunoprecipitation, fibroblast, PMID 14602726
- Stat4 interacts with Stat1 (transcriptional regulation). chromatin immunoprecipitation array, CD4-positive helper T cell, PMID 19710469